Pathway figure: Soybean Aphid Infestation Induces Changes in Fatty Acid Metabolism in Soybean
Paper: Soybean Aphid Infestation Induces Changes in Fatty Acid Metabolism in Soybean. Charles Kanobe, et al. PLoS One. 2015;10(12):e0145660. PMC4684210, F6
Text mining of the figure suggests these Homo sapiens genes: ACP1

Caption: Our working hypothesis suggests that interfering with desaturation by reduction of FAD2 activity in the ER leads to reduction in 18:2 content and consequently 18:3 content in seeds, with a corresponding increase in 18:0 as seen in soybean seeds from aphid-infested plants. In the aphid-infested leaves, we observed increase in 16:0 and reduction in 18:2 and 18:3. These changes could result from a block in FAD6 and negative feedback inhibition of KASII that causes an increase in 16:0 rather than increases in 18:0 and 18:1. Alternatively, KASII and FAD6 could be independently affected by aphid infestation. Putative points of regulation in response to aphid feeding are marked with a red symbol. Only relevant enzymatic reactions and transport events are shown for simplicity.
